4-Phospho-D-erythronate
KEGG compound C03393
Also called: 4-Phosphoerythronate

[Properties]
* Formula: C4H9O8P
* Exact mass: 216.0035
* Mol weight: 216.08

[Reactions]
* D-Erythrose 4-phosphate + NAD+ + H2O <=> 4-Phospho-D-erythronate + NADH + H+ (R01825, EC 1.2.1.72)
* 4-Phospho-D-erythronate + NAD+ <=> 2-Oxo-3-hydroxy-4-phosphobutanoate + NADH + H+ (R04210, EC 1.1.1.290)
* 4-Phospho-D-erythronate + NAD+ <=> Glycerone phosphate + CO2 + NADH + H+ (R11726, EC 1.1.1.409)
* ATP + D-Erythronate <=> ADP + 4-Phospho-D-erythronate (R11803, EC 2.7.1.220)

[Pathways]
* Vitamin B6 metabolism (map00750)
* Metabolic pathways (map01100)
* Biosynthesis of cofactors (map01240)

[Modules]
* Pyridoxal phosphate biosynthesis, erythrose-4P => pyridoxal-P (M00124)

[Cross-references]
* PubChem: 6224
* PDB-CCD: DEZ[PDBj]
* NIKKAJI: J1.988.006K
